A KEGG ortholog group

Pathways
- Wnt signaling pathway (map04310)

Name of this ortholog: secreted frizzled-related protein 2
KEGG ortholog K02176
Symbol: SFRP2

Genes in model organisms
- Homo sapiens (human): SFRP2
- Mus musculus (house mouse): Sfrp2
- Rattus norvegicus (rat): Sfrp2
- Danio rerio (zebrafish): sfrp2l, sfrp2

Cross-references
- GO: 0017147

References
- Hu E et al. Tissue restricted expression of two human Frzbs in preadipocytes and pancreas. Biochem Biophys Res Commun 247:287-93 (1998) PMID:9642118
